Bortezomib
Homo, Comparative Toxicogenomics Database, MeSH D000069286

Interactions in context:
- Acetylcysteine inhibits the reaction [Sulindac promotes the reaction [Bortezomib results in increased phosphorylation of H2AX protein]] (PMID 16033843)
- alpha-Tocopherol inhibits the reaction [Sulindac promotes the reaction [Bortezomib results in increased phosphorylation of H2AX protein]] (PMID 16033843)
- Sulindac promotes the reaction [Bortezomib results in increased phosphorylation of H2AX protein] (PMID 16033843)

Effects on cell and tissue processes:
- Acetylcysteine inhibits the reaction [Sulindac promotes the reaction [Bortezomib results in increased response to oxidative stress]], in Colon, Cell Line, Tumor (PMID 16033843)
- alpha-Tocopherol inhibits the reaction [Sulindac promotes the reaction [Bortezomib results in increased response to oxidative stress]], in Colon, Cell Line, Tumor (PMID 16033843)
- Bortezomib results in increased response to oxidative stress, in Colon, Cell Line, Tumor (PMID 16033843)
- Sulindac promotes the reaction [Bortezomib results in increased response to oxidative stress], in Colon, Cell Line, Tumor (PMID 16033843)
